Molecular mechanism underlying the tumor-suppressive effect of miR-766-3p in OS
miR-766-3p Targeting BCL9L Suppressed Tumorigenesis, Epithelial-Mesenchymal Transition, and Metastasis Through the β-Catenin Signaling Pathway in Osteosarcoma Cells. Sheng Zhang, et al. Front Cell Dev Biol. 2020;8:594135. PMC7575756, F8

The molecular mechanism underlying the tumor-suppressive effect of miR-766-3p in OS. miR-766-3p targeting BCL9L inhibited proliferation, EMT, and metastasis by down-regulating β-catenin signaling pathway in OS cells.

Possible Homo sapiens genes, matched automatically to the figure's text: LRP6, LRP5, GSK3B, APC, AXIN1, CTNNB1, BCL9L
